Reaction: (S)-carnitine (MNXM1105736) + ATP (MNXM3) + CoA (MNXM727276) = (S)-carnitinyl-CoA (MNXM3411) + ADP (MNXM40333) + phosphate (MNXM9)
Mass and charge balanced.
Compounds:
- (S)-carnitine (MNXM1105736; chebi:11060), C7H15NO3, charge 0, SMILES C[N+](C)(C)C[C@@H](O)CC(=O)[O-]
- ATP (MNXM3; chebi:30616), C10H12N5O13P3, charge -4, SMILES NC1=NC=NC2=C1N=CN2[C@@H]1O[C@H](COP(=O)([O-])OP(=O)([O-])OP(=O)([O-])[O-])[C@@H](O)[C@H]1O
- CoA (MNXM727276; chebi:57287), C21H32N7O16P3S, charge -4, SMILES CC(C)(COP(=O)([O-])OP(=O)([O-])OC[C@H]1O[C@@H](N2C=NC3=C2N=CN=C3N)[C@H](O)[C@@H]1OP(=O)([O-])[O-])[C@@H](O)C(=O)NCCC(=O)NCCS
- (S)-carnitinyl-CoA (MNXM3411; chebi:62047), C28H46N8O18P3S, charge -3, SMILES CC(C)(COP(=O)([O-])OP(=O)([O-])OC[C@H]1O[C@@H](N2C=NC3=C2N=CN=C3N)[C@H](O)[C@@H]1OP(=O)([O-])[O-])[C@@H](O)C(=O)NCCC(=O)NCCSC(=O)C[C@H](O)C[N+](C)(C)C
- ADP (MNXM40333; chebi:456216), C10H12N5O10P2, charge -3, SMILES NC1=NC=NC2=C1N=CN2[C@@H]1O[C@H](COP(=O)([O-])OP(=O)([O-])[O-])[C@@H](O)[C@H]1O
- phosphate (MNXM9; chebi:43474), HO4P, charge -2, SMILES [H]OP(=O)([O-])[O-]

The same reaction in each source database:
- Rhea: (S)-carnitine + ATP + CoA = (S)-carnitinyl-CoA + ADP + phosphate
- ModelSEED: ATP + CoA + D-Carnitine = ADP + Phosphate + D-carnitinyl-CoA

Names: D-Carnitine-CoA Ligase; CRNDCAL2

Source identifiers: Rhea 30543, ModelSEED rxn08260
MetaNetX MNXR190835
